CRISPR/Cas9 genome editing to create nonhuman primate models for studying stem cell therapies for HIV infection
CRISPR/Cas9 genome editing to create nonhuman primate models for studying stem cell therapies for HIV infection. Jenna Kropp Schmidt, et al. Retrovirology. 2022;19:17. PMC9363854, F1

Cell and embryo based genome editing approaches. To introduce a mutation associated with human disease (orange nucleotide pair) into monkey iPSCs and embryos, a Cas9-gRNA ribonucleoprotein complex (RNP) with or without a single-strand oligodeoxynucleotide (ssODN) template containing the desired mutation may be delivered via cell electroporation or microinjection into one-cell embryos. The double-stranded DNA break incurred upon Cas9 cleavage may be repaired preferentially by non-homologous end joining (NHEJ) or alternatively, by homology directed repair (HDR). Repair by canonical NHEJ or an alternative NHEJ pathway via microhomology-mediated end joining (MMEJ) are the cellular default repair mechanisms which often introduce insertions or deletions resulting in gene disruption due to frameshift, nonsense or missense mutations. When provided an ssODN template, repair may occur by HDR to create more precise edits by utilizing the provided template to introduce the desired mutation. Of note, despite co-delivery of an ssODN template, repair by NHEJ will predominate. Upon introducing edits, iPSCs can be differentiated into immune cells and subjected to experimental infection to assess phenotypic and functional responses to validate gene editing strategy and targeted embryos may be transferred to a surrogate to produce edited offspring containing the desired mutation. Abbreviations: iPSC induced pluripotent stem cells, WT wild-type.
